A compound

## Properties
  Formula: C35H32MgN4O5
  Exact mass: 612.2223
  Mol weight: 612.96

## Reactions
  this compound + NADPH + H+ <=> Chlorophyllide + NADP+ (R06272, EC 1.3.1.75)
  this compound + NADP+ <=> Divinylprotochlorophyllide + NADPH + H+ (R06286, EC 1.3.1.33)
  this compound <=> Divinylchlorophyll a (R06287)
  Bacteriochlorophyllide g + 2 Oxidized ferredoxin + ADP + Orthophosphate <=> this compound + 2 Reduced ferredoxin + ATP + H2O + 2 H+ (R11531, EC 1.3.7.14)

## Pathways
  Porphyrin metabolism (map00860)
  Biosynthesis of secondary metabolites (map01110)

The compound described above: Divinyl chlorophyllide a
KEGG compound C11832
Also called: 3,8-Divinyl chlorophyllide a

## Cross-references
  PubChem: 13996
  ChEBI: 38259
